Possible Homo sapiens genes, matched automatically to the figure's text: EIF2A, TRAF2, ATF4, BCL2

Caption: Cell apoptosis under ER stress. PERK-eIF2α-ATF4-CHOP, IRE1-XBP1-TRAF2-JNK are the major signaling pathways that contribute to ERS-induced autophagy. Persistent and severe ERS can induce cell apoptosis though PERK and IRE1 signaling. ATF4 is a key proapoptotic factor. CHOP downregulates anti-apoptotic Bcl-2 expression to promote apoptosis. IRE1 inhibits expression of the antiapoptotic protein Bcl-1 and activates proapoptotic proteins Bim through the IRE1-TRAF2-ASK1-JNK pathway. ASK1, apoptosis signal-regulating kinase 1; ATF4, activating transcription factor 4; Bim, Bcl-2-like protein 11; Bip, immunoglobulin heavy chain binding protein; CHOP, C/EBP-homologous protein; eIF2α, eukaryotic initiation factor 2α; ER, endoplasmic reticulum; GADD34, growth arrest and DNA damage-inducible protein 34; IRE1, inositol-requiring enzyme 1; JNK, c-Jun N-terminal kinase; P, phosphate; PERK, protein kinase R-like ER kinase; TRAF2, tumor necrosis factor receptor associated factor 2; XBP1s, X box-binding protein-1s.
Paper: High glucose and bupivacaine-induced cytotoxicity is mediated by enhanced apoptosis and impaired autophagy via the PERK-ATF4-CHOP and IRE1-TRAF2 signaling pathways. Yongzhe Liu, et al. Mol Med Rep. 2019 Sep;20(3):2832-2842. PMC6691238, F1
Pathway figure: Cell apoptosis under ER stress
